# L-phenylalanine:2-oxoglutarate aminotransferase
KEGG reaction R00694

## Equation
L-Phenylalanine + 2-Oxoglutarate <=> Phenylpyruvate + L-Glutamate

## Compounds
L-Glutamate (C00025, C5H9NO4)
2-Oxoglutarate (C00026, C5H6O5)
L-Phenylalanine (C00079, C9H11NO2)
Phenylpyruvate (C00166, C9H8O3)

## Substrate-product pairs
L-Glutamate / 2-Oxoglutarate (RC00006)
L-Phenylalanine / Phenylpyruvate (RC00006)

## Pathways
Phenylalanine metabolism (map00360)
Phenylalanine, tyrosine and tryptophan biosynthesis (map00400)
Tropane, piperidine and pyridine alkaloid biosynthesis (map00960)
Metabolic pathways (map01100)
Biosynthesis of secondary metabolites (map01110)
2-Oxocarboxylic acid metabolism (map01210)
Biosynthesis of amino acids (map01230)

## Modules
Phenylalanine biosynthesis, chorismate => phenylpyruvate => phenylalanine (M00024)

## Enzymes
aspartate transaminase (EC 2.6.1.1)
tyrosine transaminase (EC 2.6.1.5)
aromatic-amino-acid transaminase (EC 2.6.1.57)
histidinol-phosphate transaminase (EC 2.6.1.9)

## Orthologs
aspartate aminotransferase, chloroplastic (ASP5, K00811): Arabidopsis ASP5
aspartate aminotransferase (aspB, K00812)
aspartate aminotransferase (aspC, K00813): E. coli aspC
tyrosine aminotransferase (TAT, K00815): human TAT; Arabidopsis TAT3, AT4G23590, AT4G28410, AT4G28420, AT5G36160, TAT7
histidinol-phosphate aminotransferase (hisC, K00817): budding yeast HIS5; Arabidopsis HISN6B, HPA1; E. coli hisC
aromatic-amino-acid transaminase (tyrB, K00832): E. coli tyrB
aromatic amino acid aminotransferase I / 2-aminoadipate transaminase (ARO8, K00838): budding yeast ARO8
aromatic amino acid aminotransferase II (ARO9, K05821): budding yeast ARO9
aspartate aminotransferase (yhdR, K11358)
aspartate aminotransferase, cytoplasmic (GOT1, AAT2, K14454): human GOT1L1, GOT1; budding yeast AAT2; Arabidopsis ASP4, ASP3, ASP2
aspartate aminotransferase, mitochondrial (GOT2, K14455): human GOT2; budding yeast AAT1; Arabidopsis ASP1
bifunctional aspartate aminotransferase and glutamate/aspartate-prephenate aminotransferase (PAT, AAT, K15849): Arabidopsis AAT

## Cross-references
RHEA: 25155
